A KEGG ortholog group

## Functional classification
KEGG Orthology (KO) > Brite Hierarchies > Protein families: signaling and cellular processes > Transporters
Transporters > Other transporters > Pores ion channels

This ortholog is biopolymer transport protein TolQ.
KEGG ortholog K03562
Symbol: tolQ

## Genes in model organisms
Escherichia coli K-12 MG1655: tolQ
Pseudomonas aeruginosa PAO1: tolQ

## Cross-references
COG: COG0811
TC: 1.A.30.2.2

## References
Eick-Helmerich K and Braun V. Import of biopolymers into Escherichia coli: nucleotide sequences of the exbB and exbD genes are homologous to those of the tolQ and tolR genes, respectively. J Bacteriol 171:5117-26 (1989) PMID:2670903
Kampfenkel K and Braun V. Membrane topologies of the TolQ and TolR proteins of Escherichia coli: inactivation of TolQ by a missense mutation in the proposed first transmembrane segment. J Bacteriol 175:4485-91 (1993) PMID:8331075
